Organism: Pseudomonas aeruginosa PAO1
Location: Unknown
General function: cellular lipid metabolic process
Specific function: heme binding, electron carrier activity

Protein: cis/trans isomerase (cti, PA1846)